Organism: Pseudomonas aeruginosa PAO1
Source: PAMDB

## Proteins
3-Oxopropanoate dehydrogenase (bauC, PA0130); probable aldehyde dehydrogenase (PA0219); probable aldehyde dehydrogenase (PA0366); probable aldehyde dehydrogenase (PA0747); probable aldehyde dehydrogenase (PA1027); probable aldehyde dehydrogenase (PA1601); probable aldehyde dehydrogenase (PA2125); probable aldehyde dehydrogenase (PA2217); probable aldehyde dehydrogenase (PA2378); probable aldehyde dehydrogenase (PA3504); 7-alpha-hydroxysteroid dehydrogenase (hdhA, PA4022); probable aldehyde dehydrogenase (PA4073); probable aldehyde dehydrogenase (PA4189); probable aldehyde dehydrogenase (PA4899); Gamma-glutamyl-gamma-aminobutyraldehyde dehydrogenase (puuC, PA5312); glutathione-independent formaldehyde dehydrogenase (fdhA, PA5421)

## Metabolites
H2O; NAD+; formaldehyde; formate; NADH; H+

Pathway: formaldehyde oxidation IV (thiol-independent) (FORMASS-PWY)